Organism: Rattus norvegicus (Rat)

Sub-pathway: (R)-adrenaline from (R)-noradrenaline
Step 1 of 1: Phenylethanolamine N-methyltransferase, gene Pnmt, UniProt P10937, EC 2.1.1.28
  phenylethanolamine + S-adenosyl-L-methionine => N-methylphenylethanolamine + S-adenosyl-L-homocysteine + H(+) [RHEA:12176] PMID:683413
  (R)-noradrenaline + S-adenosyl-L-methionine => (R)-adrenaline + S-adenosyl-L-homocysteine + H(+) [RHEA:25269]
  (R)-normetanephrine + S-adenosyl-L-methionine => (R)-metanephrine + S-adenosyl-L-homocysteine + H(+) [RHEA:70683] PMID:13863458, PMID:683413
  (R)-octopamine + S-adenosyl-L-methionine => (R)-synephrine + S-adenosyl-L-homocysteine + H(+) [RHEA:70519] PMID:683413
  Regulation: Inhibited by 3-methyl-l,2,3,4-tetrahydro[1]benzothieno[3,2-c]pyridine hydrochloride.
  Function: Catalyzes the transmethylation of nonepinephrine (noradrenaline) to form epinephrine (adrenaline), using S-adenosyl-L-methionine as the methyl donor (By similarity). Other substrates include phenylethanolamine, octopamine and normetanephrine (PubMed:13863458, PubMed:683413).
  Evidence for the pathway: by similarity

Pathway: (R)-adrenaline biosynthesis (catecholamine biosynthesis) in Rattus norvegicus (Rat).
